# Monophosphothiamine (INN)
KEGG drug D08581
Also called: Thiamine monophosphate chloride

Properties:
Formula: C12H18N4O4PS. Cl
Exact mass: 380.0475
Mol weight: 380.79

Efficacy:
Supplement (vitamin B1)

Classification:
Anatomical Therapeutic Chemical (ATC) classification > A ALIMENTARY TRACT AND METABOLISM > A11 VITAMINS > A11D VITAMIN B1, PLAIN AND IN COMBINATION WITH VITAMIN B6 AND B12 > A11DA Vitamin B1, plain > A11DA01 Thiamine (vit B1)

Comment:
See Thiamine
ATC code: A11DA01
Chemical structure group: DG00125
Product (DG00125): D02094<JP/US>

Cross-references:
CAS: 532-40-1
PubChem: 96025265
ChEBI: 18338
LigandBox: D08581
NIKKAJI: J244.613H
